RXRA-THRB complex
Homo sapiens, CORUM

DNA binding of TR/RXR heterodimers is not ligand-dependent. Although it has been thought that RXR in the TR/RXR heterodimer could not bind its cognate ligand, more recent studies indicate that at least in some cases the RXR ligand 9-cis retinoic acid can influence the activity of the TR/RXR heterodimer (Li et al., 2002)(Castillo et al., 2004; Li et al., 2004)(PMID: 17132849).

Synonyms: NR1A2-NR2B1 complex
Functions: thyroid hormone receptor signaling pathway; regulation of DNA-templated transcription; cellular response to retinoic acid; cellular response to thyroid hormone stimulus
Drugs: Using NMR studies it was shown that liothyronine (T3) allosterically silences the 9-cis RA bound RXRA-THRB complex (PMID: 26289479).
Cell line: in vitro
Purification: electrophoretic mobility shift assay
Reference: PMID 1310350

Subunits (2):
- THRB (thyroid hormone receptor beta): Thyroid hormone receptor beta; 1 copies
- RXRA (retinoid X receptor alpha): Retinoic acid receptor RXR-alpha; 1 copies
